Organism: Mus musculus
Source: TRRUST v2
Content: regulatory links found by sentence-based text mining and checked by hand

Activated targets (2):
- Ppp2ca (protein phosphatase 2 (formerly 2A), catalytic subunit, alpha isoform): PMID 21420382
- Spp1 (secreted phosphoprotein 1): PMID 18410224

Repressed targets (7):
- Nfkbia (nuclear factor of kappa light polypeptide gene enhancer in B cells inhibitor, alpha): PMID 15811852
- Fas (Fas cell surface death receptor): PMID 22517765
- Akap12 (A kinase anchor protein 12): PMID 20568114
- Ar (androgen receptor): PMID 15919722
- Cdc25a (cell division cycle 25A): PMID 10969803
- Cd1d2 (CD1d2 antigen): PMID 22419072
- Fshr (follicle stimulating hormone receptor): PMID 23086931

Targets, direction not stated (19):
- Bglap (bone gamma carboxyglutamate protein): PMID 18410224
- Ccl5 (C-C motif chemokine ligand 5): PMID 15536134
- Cdkn1a (cyclin dependent kinase inhibitor 1A): PMID 17172847, 19056828, 25483064
- Cdkn1b (cyclin dependent kinase inhibitor 1B): PMID 19332113
- Cebpb (CCAAT/enhancer binding protein beta): PMID 21521687
- Comp (cartilage oligomeric matrix protein): PMID 15337766
- Csn2 (casein beta): PMID 16772529
- Epcam (epithelial cell adhesion molecule): PMID 20940408
- Il12b (interleukin 12b): PMID 20360311
- Il6 (interleukin 6): PMID 15536134
- Jun (Jun proto-oncogene, AP-1 transcription factor subunit): PMID 16611996
- Nfya (nuclear transcription factor-Y alpha): PMID 12972616
- Nos2 (nitric oxide synthase 2, inducible): PMID 23824843
- Pparg (peroxisome proliferator activated receptor gamma): PMID 21836474
- Rbl2 (RB transcriptional corepressor like 2): PMID 10969803
- Reck (reversion-inducing-cysteine-rich protein with kazal motifs): PMID 15093608
- Rhox5 (reproductive homeobox 5): PMID 15919722
- Sp1 (trans-acting transcription factor 1): PMID 12972616
- Star (steroidogenic acute regulatory protein): PMID 16109738

Transcription factor: Hdac1 (histone deacetylase 1)
